WP5030 (SBML model, repository BiGCAT-UM/imd-pathway-curation)
Converted automatically from a diagram. The converter did not recognize some arrows, so a reaction below may stand for an inhibition or another kind of link.

Cysteine is converted into pyruvate and hydrogen sulfide (H2S) through desulphuration and deamination. Then, H2S is oxidised by SQR, after which ETHE1 takes care of converting into sulfite (SO3 2-). One disorder named Ethylmalonic encephalopathy (EE) is linked to this pathway, a rare mitochondrial disease caused by variants within the ETHE1 gene.
This pathway was inspired by Chapter 9 (edition 4) of the book of Blau (ISBN 3642403360 (978-3642403361)).
[-:-] Unknown node in line: BiopaxRef [LINE:iddbf01ee3] Invalid interaction type. [ARROW:c6bd9] Invalid interaction type "ARROW" as an output from reaction. [CONVERSION:id1322ee89] Interaction can not connect two anchors. [Label:ff3b1] Label cannot be part of reaction. Tranforming to Unknown [BiopaxReference:de9] Publication type is not supported.

Compartments: 
  Mitochondria (size 1); 

Inner mitochondrial
membrane (size 1); default (size 1)

Species
- H2S: symbol species_0; in 
  Mitochondria; initial 0; CHEBI:16136
- Pyruvate: symbol species_1; in 
  Mitochondria; initial 0; CHEBI:32816
- S2O3 2-
(thiosulfate): symbol species_2; in 
  Mitochondria; initial 0; CHEBI:16094
- OXPHOS 
pathway: symbol species_3; in 

Inner mitochondrial
membrane; initial 0
- SO3 2-
(sulfite): symbol species_4; in 
  Mitochondria; initial 0; CHEBI:17359
- 2 H2O: symbol species_5; in 
  Mitochondria; initial 0; CHEBI:15377
- O2: symbol species_6; in 
  Mitochondria; initial 0; CHEBI:15379
- Electron: symbol species_7; in 
  Mitochondria; initial 0; CHEBI:10545
- CoEnzyme Q: symbol species_8; in 

Inner mitochondrial
membrane; initial 0; CHEBI:46245
- SO4 2-
(sulfate): symbol species_9; in 
  Mitochondria; initial 0; CHEBI:16189
- R, example:
glutathione: symbol species_10; in 
  Mitochondria; initial 0; CHEBI:57925
- R-SSH, example:
S-sulfanylglutathione: symbol species_11; in 
  Mitochondria; initial 0; CHEBI:58905
- Ethylmalonic
encephalopathy: symbol species_12; in 
  Mitochondria; initial 0; OMIM:602473
- SQR: symbol species_13; in 

Inner mitochondrial
membrane; initial 0; EC 1.8.5.4
- SOX: symbol species_14; in 
  Mitochondria; initial 0; UniProt P51687 SUOX. aka Sulfite Oxidase
- Cysteine: symbol species_15; in default; initial 0; CHEBI:15356
- ETHE1: symbol species_16; in 
  Mitochondria; initial 0; UniProt O95571 ETHE1
- Rhodanese: symbol species_17; in 
  Mitochondria; initial 0; UniProt Q16762 TST

Reactions
1. id24f6121d (biochemical reaction): R-SSH, example:
S-sulfanylglutathione => SO3 2-
(sulfite) + R, example:
glutathione + Ethylmalonic
encephalopathy
   catalyst: ETHE1
   rhea 12982, PMID 20978941
2. ideef6eb5 (biochemical reaction): H2S + R, example:
glutathione => R-SSH, example:
S-sulfanylglutathione + Electron
   catalyst: SQR
3. id2f7cc295 (biochemical reaction): Cysteine => Pyruvate + H2S + SO3 2-
(sulfite)
4. iddbf01ee3: Electron <=> OXPHOS 
pathway
   catalyst: CoEnzyme Q
5. id46adc116 (biochemical reaction): O2 => 2 H2O
   catalyst: OXPHOS 
pathway
6. id3ce278b7 (biochemical reaction): SO3 2-
(sulfite) => SO4 2-
(sulfate)
   catalyst: SOX
   rhea 24601
7. id44ab7649 (biochemical reaction): SO3 2-
(sulfite) + R-SSH, example:
S-sulfanylglutathione => S2O3 2-
(thiosulfate)
   catalyst: Rhodanese